Olfr1111 (MGI:MGI:3030945)
GO-CAM causal activity model. Organism: Mus musculus.

Annotated activities:
- Or5as1 acts causally upstream of or within G protein-coupled receptor signaling pathway [sequence alignment: PMID 14611657]
- Or5as1 acts causally upstream of or within sensory perception of smell [sequence alignment: PMID 14611657]
- Or5as1 has olfactory receptor activity [sequence alignment: PMID 14611657]
Other statements:
- Or5as1 (located in membrane) [sequence alignment: PMID 14611657]